EC 4.6.1.13: phosphatidylinositol diacylglycerol-lyase

Reaction catalysed:
- a 1,2-diacyl-sn-glycero-3-phospho-(1D-myo-inositol) = 1D-myo-inositol 1,2-cyclic phosphate + a 1,2-diacyl-sn-glycerol
Other names: 1-phosphatidylinositol phosphodiesterase; monophosphatidylinositol phosphodiesterase; phosphatidylinositol phospholipase C
Comments:
- This enzyme is bacterial.
- Activity is also found in animals, but this activity is due to the presence of EC 3.1.4.11.
- Formerly EC 3.1.4.10.
Class: Lyases (EC 4.-.-.-) > Phosphorus-oxygen lyases (EC 4.6.-.-) > Phosphorus-oxygen lyases (EC 4.6.1.-)
Rhea reactions: a 1,2-diacyl-sn-glycero-3-phospho-(1D-myo-inositol) = 1D-myo-inositol 1,2-cyclic phosphate + a 1,2-diacyl-sn-glycerol (RHEA:17093)

Swiss-Prot proteins (5 in 5 organisms):
- Bacillus cereus: P14262
- Bacillus thuringiensis: P08954
- Listeria monocytogenes serovar 1/2a (strain ATCC BAA-679 / EGD-e): plcA (P34024)
- Staphylococcus aureus (strain NCTC 8325 / PS 47): plc (Q2G1Q2)
- Staphylococcus aureus (strain Newman): plc (P45723)
